EC 1.3.1.72: DELTA24-sterol reductase (BRENDA) (part 1 of 3)
Reaction: 5alpha-Cholest-7-en-3beta-ol + NADP+ = 5alpha-cholesta-7,24-dien-3beta-ol + NADPH + H+
Class: Oxidoreductases > Acting on the CH-CH group of donors > With NAD+ or NADP+ as acceptor
Synonyms: 24,25-reductase, 24,25-sterol reductase, 24-dehydrocholesterol reductase, 24-reductase, 3 beta-hydroxysteroid-DELTA 24 reductase, 3-beta-hydroxysterol-DELTA24-reductase, 3beta -hydroxysterol DELTA24-reductase, 3beta-hydroxysteroid-DELTA24 reductase, 3beta-hydroxysterol DELTA24-reductase, 3beta-hydroxysterol-delta24 reductase, ArDWF1, C-24 reductase, dehydrocholesterol reductase, DELTA24 reductase, DELTA24-dehydrocholesterol reductase, DELTA24-reductase, DELTA24-sterol-DELTA24-reductase, desmosterol reductase, DHCR24, DHCR24-1, DHCR24-2, DIM, DIMINUTO/DWARF1, Dimunito/Dwarf1, DWARF1, DWF1, hydroxy steroid DELTA24-reductase, lanosterol 24-reductase, lanosterol DELTA24-reductase, lanosterol reductase, More, OsDWF1, reductase, hydroxy steroid DELTA24-, seladin-1, sterol 24,25-reductase, sterol 24-reductase, sterol 24DELTA-reductase, sterol C-24 reductase, sterol DELTA24 reductase, sterol DELTA24-reductase, sterol-DELTA24-reductase, ZmDWF1
BRENDA pathways: cholesterol biosynthesis
KEGG pathways: Biosynthesis of secondary metabolites; Steroid biosynthesis
MetaCyc pathways: 24-epi-campesterol, fucosterol, and clionasterol biosynthesis (diatoms); cholesterol biosynthesis (algae, late side-chain reductase); cholesterol biosynthesis (diatoms); cholesterol biosynthesis (plants, early side-chain reductase); cholesterol biosynthesis I; cholesterol biosynthesis II (via 24,25-dihydrolanosterol); cholesterol biosynthesis III (via desmosterol); ergosterol biosynthesis I; phytosterol biosynthesis (plants); sterol biosynthesis (methylotrophs)

Protein in Homo sapiens: human [Filipovic 1987]; gene DHCR24 [Waterham 2001]; studied in [Fernandez 2002, Giera 2008, Kuehnle 2008, Nishimura 2009, Zerenturk 2012a, Zerenturk 2012b, Lu 2012, Yoshinari 2012, Kohlhaas 2021, Mueller 2017]; DHCR24 (Q15392) [Pedretti 2008, Zerenturk 2014, Wu 2013, Luu 2014, Luu 2015, Lu 2014a, Saito 2015, Lu 2014b, Zerenturk 2013]
Natural substrates and products in Homo sapiens: desmosterol + NADPH -> cholesterol + NADP+ (5alpha-cholesta-5,24-dien-3beta-ol) [Filipovic 1987]; reduction of DELTA24 double bond is one of the necessary reactions during cholesterol synthesis [Filipovic 1987]; cholesterogenic enzyme [Filipovic 1987]; important enzyme in the 19-step pathway of cholesterol biosynthesis from lanosterol [Filipovic 1987]; 5alpha-cholesta-7,24-dien-3beta-ol + NADPH -> 5alpha-cholest-7-en-3beta-ol + NADP+ (2 major alternate routes for cholesterol biosynthesis, step in the biosynthesis of cholesterol from lanosterol) [Waterham 2001]; cholesta-5,7,24-trien-3beta-ol + NADPH -> cholest-5,7-dien-3beta-ol + NADP+ (step in the biosynthesis of cholesterol from desmosterol) [Waterham 2001]; enzyme deficiency due to mutation cause desmosterolosis, an autosomal recessive disorder of cholesterol biosynthesis, patients show elevated levels of cholesterol precursor desmosterol in plasma and tissue [Waterham 2001]; 5alpha-cholesta-7,24-dien-3beta-ol + NADPH -> 5alpha-cholest-7-en-3beta-ol + NADP+ (step in the biosynthesis of cholesterol from lanosterol) [Fernandez 2002]; cholesta-5,7,24-trien-3beta-ol + NADPH -> cholest-5,7-dien-3beta-ol + NADP+ (step in the biosynthesis of cholesterol from lanosterol) [Fernandez 2002]; desmosterol + NADPH -> cholesterol + NADP+ (step in the biosynthesis of cholesterol from lanosterol) [Fernandez 2002]; lanosterol + NADPH -> 24-dihydrolanosterol + NADP+ (step in the biosynthesis of cholesterol from lanosterol) [Fernandez 2002]; cholesta-5,24-dien-3beta-ol + NADPH + H+ -> cholest-5-en-3beta-ol + NADP+ (reduction of desmosterol to cholesterol is dependent on FAD) [Zerenturk 2014, Luu 2014]; cholesta-5,24-dien-3beta-ol + NADPH + H+ -> cholest-5-en-3beta-ol + NADP+ [Wu 2013, Luu 2015, Zerenturk 2013]; 5alpha-cholest-7-en-3beta-ol + NADP+ -> 5alpha-cholesta-7,24-dien-3beta-ol + NADPH + H+ [Kohlhaas 2021]; cholesta-5,7,24-trien-3beta-ol + NADPH + H+ -> 7-dehydrocholesterol + NADP+ [Mueller 2017]; cholesta-7,24-dien-3beta-ol + NADPH + H+ -> lathosterol + NADP+ [Mueller 2017]; desmosterol + NADPH + H+ -> cholesterol + NADP+ [Mueller 2017]; lanosterol + NADPH + H+ -> 4,4,14alpha-trimethyl-5alpha-cholesta-8-en-3beta-ol + NADP+ [Mueller 2017]; zymosterol + NADPH + H+ -> zymostenol + NADP+ [Mueller 2017]
Substrates and products in Homo sapiens: lanosterol + NADPH -> 4,4,14alpha-trimethyl-5alpha-cholesta-8-en-3beta-ol + NADP+ (4,4',14alpha-trimethyl-5alpha-cholesta-8,24-dien-3beta-ol) [Filipovic 1987]; catalyzes reduction of DELTA24 double bond [Filipovic 1987]; 5alpha-cholesta-7,24-dien-3beta-ol + NADPH -> 5alpha-cholest-7-en-3beta-ol + NADP+ [Waterham 2001, Pedretti 2008]; cholesta-5,7,24-trien-3beta-ol + NADPH -> cholest-5,7-dien-3beta-ol + NADP+ [Waterham 2001, Fernandez 2002]; 5alpha-cholesta-7,24-dien-3beta-ol + NADPH -> 5alpha-cholest-7-en-3beta-ol + NADP+ (best substrate; product: i.e.lathosterol) [Fernandez 2002]; desmosterol + NADPH -> cholesterol + NADP+ [Fernandez 2002, Kuehnle 2008]; lanosterol + NADPH -> 24-dihydrolanosterol + NADP+ [Fernandez 2002]; zymosterol + NADPH -> 5alpha-cholesta-8-en-3beta-ol + NADP+ [Fernandez 2002, Pedretti 2008]; 4,4-dimethyl-5alpha-cholesta-8,14,24-trien-3beta-ol + NADPH -> 4,4-dimethyl-5alpha-cholesta-8,14-dien-3beta-ol + NADP+ [Pedretti 2008]; 4,4-dimethyl-5alpha-cholesta-8,24-dien-3beta-ol + NADPH -> 4,4-dimethyl-5alpha-cholesta-8-en-3beta-ol + NADP+ [Pedretti 2008]; 7-dehydrodesmosterol + NADPH -> 7-dehydrocholesterol + NADP+ [Pedretti 2008]; desmosterol + FADH2 -> cholesterol + FAD + H+ [Pedretti 2008]; lanosterol + NADPH + H+ -> 24-dihydrolanosterol + NADP+ [Pedretti 2008]
Cofactors in Homo sapiens: NADPH [Filipovic 1987, Fernandez 2002, Kuehnle 2008, Pedretti 2008, Zerenturk 2014, Wu 2013, Luu 2015, Mueller 2017]; FAD (dependent on, noncovalent binding) [Waterham 2001]; NADPH (strictly dependent on) [Waterham 2001]; FAD (DHCR24 contains a highly conserved FAD (flavin adenine dinucleotide)-binding domain) [Zerenturk 2014]; FAD (DHCR24 contains a highly conserved FAD binding domain comprising amino acids 111-203) [Luu 2014]; NADPH (DHCR24 activity is strictly dependent on NADPH) [Luu 2014]; FAD (dependent on) [Zerenturk 2013]; NADPH (conversion of desmosterol to cholesterol is strictly dependent on NADPH as the reducing agent with almost no activity detected in its absence in an in vitro enzymatic assay. No consensus sequence for NADPH binding is predicted in DHCR24) [Zerenturk 2013]
Activators (+) in Homo sapiens: FAD (activate 2fold when added to the assay) [Waterham 2001]; cholesterol (high levels of DHCR24 are associated with elevated cholesterol concentrations) [Kuehnle 2008]; H2O2 (DHCR24 mRNA levels increase in response to oxidative stress (0.1 mM H2O2) in a time-dependent manner, reaching the maximum after 4 h) [Kuehnle 2008]
Inhibitors (-) in Homo sapiens: 3-beta-(2-(diethylamino)ethoxy)androst-5-en-17-one [Filipovic 1987]; Calmodulin antagonists (calmodulin antagonists inhibit reduction of DELTA24 double bond; specific, dose-dependent inhibition) [Filipovic 1987]; N-(6-aminohexyl)-5-chloro-1-naphthalene sulfonamide (W-7, specific, dose-dependent inhibition) [Filipovic 1987]; Trifluoperazine (specific, dose-dependent inhibition) [Filipovic 1987]; Triparanol (1-[p-(beta-diethylaminoethoxy)-phenyl]-1-(p-tolyl)-2-(p-chlorophenyl)-ethanol, MER 29) [Filipovic 1987]; 5,22-cholestedien-3beta-ol (desmosterol isomer, competitive inhibition) [Fernandez 2002]; brassicasterol (DELTA22-unsaturated phytosterol, competitive inhibition) [Fernandez 2002]; ergosterol (DELTA22-unsaturated phytosterol, competitive inhibition) [Fernandez 2002]; inhibition mechanism of DELTA22-unsaturated phytosterols [Fernandez 2002]; stigmasterol (DELTA22-unsaturated phytosterol, competitive inhibition) [Fernandez 2002]; (2S)-2-((3S,5S,10S,13R,17R)-3-hydroxy-10,13-dimethyl-2,3,4,5,6,9,10,11,12,13,14,15,16,17-tetradecahydro-1H-cyclopenta[a]phenanthren-17-yl)-N-methylpropanamide (1 microM, 58% inhibition of total cholesterol production. Acts both on sterol reductoase and lathosterol oxidase) [Giera 2008]; (2S)-2-((3S,5S,10S,13R,17R)-3-hydroxy-10,13-dimethyl-2,3,4,5,6,9,10,11,12,13,14,15,16,17-tetradecahydro-1H-cyclopenta[a]phenanthren-17-yl)-N-propylpropanamide (1 microM, 45% inhibition of total cholesterol production. Acts both on sterol reductoase and lathosterol oxidase) [Giera 2008]; (2S)-2-((3S,5S,10S,13R,17R)-3-hydroxy-10,13-dimethyl-2,3,4,5,6,9,10,11,12,13,14,15,16,17-tetradecahydro-1H-cyclopenta[a]phenanthren-17-yl)propanamide (1 microM, 75% inhibition of total cholesterol production) [Giera 2008]; (2S)-N-ethyl-2-((3S,5S,10S,13R,17R)-3-hydroxy-10,13-dimethyl-2,3,4,5,6,9,10,11,12,13,14,15,16,17-tetradecahydro-1H-cyclopenta[a]phenanthren-17-yl)propanamide (1 microM, 61% inhibition of total cholesterol production) [Giera 2008]; (3S,5S,10S,13R,17R)-10,13-dimethyl-17-((S)-1-(methylamino)-1-oxopropan-2-yl)-2,3,4,5,6,9,10,11,12,13,14,15,16,17-tetradecahydro-1H-cyclopenta[a]phenanthren-3-yl acetate (1 microM, 84% inhibition of total cholesterol production. Acts both on sterol reductoase and lathosterol oxidase) [Giera 2008]; (3S,5S,10S,13R,17R)-10,13-dimethyl-17-((S)-1-oxo-1-(propylamino)propan-2-yl)-2,3,4,5,6,9,10,11,12,13,14,15,16,17-tetradecahydro-1H-cyclopenta[a]phenanthren-3-yl acetate (1 microM, 71% inhibition of total cholesterol production. Acts both on sterol reductoase and lathosterol oxidase) [Giera 2008]
Inhibitors (-) in Homo sapiens: (3S,5S,10S,13R,17R)-17-((S)-1-(ethylamino)-1-oxopropan-2-yl)-10,13-dimethyl-2,3,4,5,6,9,10,11,12,13,14,15,16,17-tetradecahydro-1H-cyclopenta[a]phenanthren-3-yl acetate (1 microM, 97% inhibition of total cholesterol production) [Giera 2008]; (3S,5S,10S,13R,17R)-17-((S)-1-amino-1-oxopropan-2-yl)-10,13-dimethyl-2,3,4,5,6,9,10,11,12,13,14,15,16,17-tetradecahydro-1H-cyclopenta[a]phenanthren-3-yl acetate (1 microM, 94% inhibition of total cholesterol production) [Giera 2008]; 24(S),25-epoxycholesterol (incubation with 24(S),25-epoxycholesterol results in accumulation of desmosterol at the expense of cholesterol, consistent with inhibition of DHCR24 activity) [Zerenturk 2012a]; Triparanol [Zerenturk 2012a, Mueller 2017]; inhibitors of protein kinase C ablate DHCR24 activity, although not through a known phosphorylation site T110. PKC inhibitors, BIM and Ro-318220, reduce cholesterol levels and accumulate desmosterol within 4 h, indicating decreased DHCR24 activity [Luu 2014]; brassicasterol (competitive) [Zerenturk 2013]; ergosterol (competitive) [Zerenturk 2013]; no feedback inhibition by cholesterol. C-22 unsaturated sterols (phytosterols stigmasterol, brassicasterol, and the yeast sterol ergosterol) competitively inhibit DHCR24 enzyme activity, with no inhibition observed by phytosterols with a saturated side chain (beta-sitosterol and campesterol) [Zerenturk 2013]; stigmasterol (competitive) [Zerenturk 2013]; U18666A (an inhibitor of DHCR24 activity, prevents ACTH-induced translocation of the enzyme to the nucleus in adrenal cells but not in prostate cancer cells) [Zerenturk 2013]; N,N-dimethyl-3beta-hydroxycholenamide [Kohlhaas 2021]; (1R,3aR,5aS,7S,9aS,9bR,11aR)-9a,11a-dimethyl-1-[(2R,3E)-4-phenylbut-3-en-2-yl]-2,3,3a,5,5a,6,7,8,9,9a,9b,10,11,11a-tetradecahydro-1H-cyclopenta[a]phenanthren-7-ol [Mueller 2017]; (1R,3aR,5aS,7S,9aS,9bR,11aR)-9a,11a-dimethyl-1-[(2S)-1-oxopropan-2-yl]-2,3,3a,5,5a,6,7,8,9,9a,9b,10,11,11a-tetradecahydro-1H-cyclopenta[a]phenanthren-7-yl acetate [Mueller 2017]; (20S)-pregn-5-ene-3,20-diol [Mueller 2017]; (2S)-2-[(1R,3aR,5aS,7S,9aS,9bR,11aR)-7-(acetyloxy)-9a,11a-dimethyl-2,3,3a,5,5a,6,7,8,9,9a,9b,10,11,11a-tetradecahydro-1H-cyclopenta[a]phenanthren-1-yl]propanoic acid [Mueller 2017]; (2S)-2-[(1R,3aR,5aS,7S,9aS,9bR,11aR)-7-hydroxy-9a,11a-dimethyl-2,3,3a,5,5a,6,7,8,9,9a,9b,10,11,11a-tetradecahydro-1H-cyclopenta[a]phenanthren-1-yl]-N-methylpropanamide [Mueller 2017]; (3S,20S)-20-(aminomethyl)-pregn-7-en-3-yl acetate [Mueller 2017]
Inhibitors (-) in Homo sapiens: (3S,20S)-20-(ethoxyaminocarbonyl)-pregn-7-en-3-yl acetate [Mueller 2017]; (3S,20S)-20-(hydroxycarbamoyl)-pregn-7-en-3-yl acetate [Mueller 2017]; (3S,20S)-20-(hydroxymethyl)-pregn-7-en-3-ol [Mueller 2017]; (3S,20S)-20-(methoxyaminocarbonyl)-pregn-7-en-3-ylacetate [Mueller 2017]; (3S,20S)-20-(methyl-carbamoyl)-pregn-7-en-3beta-ol (i.e. MGI-21) [Mueller 2017]; (3S,20S)-20-(N,N-dimethylaminocarbonyl)-pregn-7-en-3-yl acetate [Mueller 2017]; (3S,20S)-20-[((E)-2-methylbut-2-enoyloxy)methyl]-pregn-7-en-3-yl acetate [Mueller 2017]; (3S,20S)-20-[((E)-but-2-enoyloxy)methyl]-pregn-7-en-3-yl acetate [Mueller 2017]; (3S,20S)-20-[(butanoylamino)methyl]-pregn-7-en-3-ylacetate [Mueller 2017]; (3S,20S)-20-[(dimethylamino)acetoxymethyl]-pregn-7-en-3-yl acetate [Mueller 2017]; (3S,20S)-20-[(formyloxy)methyl]-pregn-7-en-3-yl acetate [Mueller 2017]; (3S,20S)-20-[(N-methyl-N-butanoylamino)methyl]-pregn-7-en-3-yl acetate [Mueller 2017]; (3S,20S)-20-[(N-methyl-N-propanoylamino)methyl]-pregn-7-en-3-yl acetate [Mueller 2017]; (3S,20S)-20-[(propanylamino)methyl]-pregn-7-en-3-yl acetate [Mueller 2017]; (3S,20S)-20-[N-methyl-N-(2-methylpropyl)-aminocarbonyl]-pregn-7-en-3-yl acetate [Mueller 2017]; (7S,9aR,11aS)-1-[(2S)-1-hydroxypropan-2-yl]-9a,11a-dimethyl-2,3,3a,3b,4,6,7,8,9,9a,9b,10,11,11a-tetradecahydro-1H-cyclopenta[a]phenanthren-7-ol [Mueller 2017]; (7S,9aS,11aR)-1-[(2S)-1-hydroxypropan-2-yl]-9a,11a-dimethyl-2,3,3a,5,5a,6,7,8,9,9a,9b,10,11,11a-tetradecahydro-1H-cyclopenta[a]phenanthren-7-yl acetate [Mueller 2017]; 3beta-[2-(diethylamino)ethoxy]androst-5-en-17-one (i.e. U18666A) [Mueller 2017]; 4-[(E)-2-((3S,20R)-3-hydroxypregn-7-en-20-yl)-ethenyl]-1-methylpyridinium iodide (i.e. DR 258) [Mueller 2017]; 6-(6-aminohexyl)-5-chloronaphthalene-1-sulfonamide (i.e. W-7) [Mueller 2017]; N,N-dimethyl-3beta-hydroxy-cholenamide [Mueller 2017]; trifluoroperazine [Mueller 2017]
IC50 in Homo sapiens: 0.0000001 mM for (3S,20S)-20-(hydroxymethyl)-pregn-7-en-3-ol (at 37°C, pH not specified in the publication) [Mueller 2017]; 0.0000025 mM for (7S,9aR,11aS)-1-[(2S)-1-hydroxypropan-2-yl]-9a,11a-dimethyl-2,3,3a,3b,4,6,7,8,9,9a,9b,10,11,11a-tetradecahydro-1H-cyclopenta[a]phenanthren-7-ol (at 37°C, pH not specified in the publication) [Mueller 2017]; 0.0000029 mM for (1R,3aR,5aS,7S,9aS,9bR,11aR)-9a,11a-dimethyl-1-[(2R,3E)-4-phenylbut-3-en-2-yl]-2,3,3a,5,5a,6,7,8,9,9a,9b,10,11,11a-tetradecahydro-1H-cyclopenta[a]phenanthren-7-ol (at 37°C, pH not specified in the publication) [Mueller 2017]; 0.0000033 mM for (7S,9aS,11aR)-1-[(2S)-1-hydroxypropan-2-yl]-9a,11a-dimethyl-2,3,3a,5,5a,6,7,8,9,9a,9b,10,11,11a-tetradecahydro-1H-cyclopenta[a]phenanthren-7-yl acetate (at 37°C, pH not specified in the publication) [Mueller 2017]; 0.0000042 mM for (3S,20S)-20-[(formyloxy)methyl]-pregn-7-en-3-yl acetate (at 37°C, pH not specified in the publication) [Mueller 2017]; 0.0000055 mM for (3S,20S)-20-[(dimethylamino)acetoxymethyl]-pregn-7-en-3-yl acetate (at 37°C, pH not specified in the publication) [Mueller 2017]; 0.0000063 mM for (3S,20S)-20-[((E)-but-2-enoyloxy)methyl]-pregn-7-en-3-yl acetate (at 37°C, pH not specified in the publication) [Mueller 2017]; 0.000198 mM for (3S,20S)-20-(aminomethyl)-pregn-7-en-3-yl acetate (at 37°C, pH not specified in the publication) [Mueller 2017]; 0.000203 mM for (3S,20S)-20-[((E)-2-methylbut-2-enoyloxy)methyl]-pregn-7-en-3-yl acetate (at 37°C, pH not specified in the publication) [Mueller 2017]; 0.000805 mM for (3S,20S)-20-(methoxyaminocarbonyl)-pregn-7-en-3-ylacetate (at 37°C, pH not specified in the publication) [Mueller 2017]; 0.000823 mM for (2S)-2-[(1R,3aR,5aS,7S,9aS,9bR,11aR)-7-hydroxy-9a,11a-dimethyl-2,3,3a,5,5a,6,7,8,9,9a,9b,10,11,11a-tetradecahydro-1H-cyclopenta[a]phenanthren-1-yl]-N-methylpropanamide (at 37°C, pH not specified in the publication) [Mueller 2017]; 0.0169 mM for (3S,20S)-20-[(butanoylamino)methyl]-pregn-7-en-3-ylacetate (at 37°C, pH not specified in the publication) [Mueller 2017]
Function in Homo sapiens: the hepatitis C virus-expressing hepatoblastoma-derived cell line, RzM6-LC, shows augmented tumorigenicity. DHCR24 expression reflects tumorigenicity, overview. Ectopic or HCV-induced DHCR24 overexpression results in resistance to oxidative stress-induced apoptosis and suppressed p53 activity. DHCR24 overexpression in these cells paralleles the increased interaction between p53 and MDM2, a p53-specific E3 ubiquitin ligase, in the cytoplasm. Persistent DHCR24 overexpression does not alter the phosphorylation status of p53 but results in decreased acetylation of p53 at Lys residues 373 and 382 in the nucleus after treatment with H2O2. DHCR24 overexpression inhibits polyubiquitination in RzM6-LC cells and H358, p53 null, cells. Ectopic expression of DHCR24 does not inhibit apoptotic response to H2O2 in WI38 cells [Nishimura 2009]; malfunction (DHCR24 overexpressed in CHO cells show that untreated CHO-DHCR24 cells have a higher cholesterol to desmosterol ratio. In the CHO-DHCR24 cells, more 24(S),25-epoxycholesterol is required to attain the same cholesterol to desmosterol ratio as in CHO cells expressing an empty vector. Thus, with DHCR24 overexpression, the effect of 24(S),25-epoxycholesterol on the cholesterol to desmosterol ratio is blunted) [Zerenturk 2012a]; malfunction ((A-I)rHDL-mediated induction of HO-1 is reduced in human coronary artery endothelial cells transfected with DHCR24 siRNA. The activation of phosphatidylinositol 3-kinase/Akt by (A-I)rHDL is decreased in human coronary artery endothelial cells that are transfected with DHCR24 siRNA) [Wu 2013]; physiological function (lipid-free apoA-I and (A-I)rHDL inhibit inflammation by increasing DHCR24 expression, which, in turn, activates phosphatidylinositol 3-kinase/Akt and induces HO-1) [Wu 2013]; malfunction (mutating residues T110, Y299, and Y507 of known phosphorylation sites inhibits DHCR24 activity. Seven missense mutations in DHCR24 have been described in desmosterolosis: R94H, R103C, E191K, N294T, K306N, Y471S, E480K. PKC inhibition results in desmosterol accumulation) [Luu 2014]; metabolism (DHCR24 is the final enzyme in cholesterol synthesis, role of signaling in regulating cholesterol homeostasis) [Luu 2014]; physiological function (the enzyme activity is regulated by signaling through kinases and reversible phosphorylation) [Luu 2014]; malfunction (overexpression of DHCR24 enhances 7-dehydrocholesterol reductase, DHCR7, activity, but only when a functional form of DHCR24 is used. When the DHCR24 gene is knocked down by siRNA, DHCR7 activity is also ablated. Knockdown of DHCR7 has no effect on DHCR24 activity, while knockdown of DHCR24 decreases DHCR7 activity by about 60%) [Luu 2015]
Function in Homo sapiens: metabolism (substrate channeling in the cholesterol metabolon of choleterol biosynthesis, cholesterol synthesis proteins identified by LC-MS/MS after DHCR24 immunoprecipitation) [Luu 2015]; physiological function (the enzyme DELTA24-sterol reductase DHCR24 is involved in the cholesterol biosynthesis catalyzing the reduction of desmosterol to cholesterol. DHCR24 controls the activity of 7-dehydrocholesterol , DHCR7, which is important for both cholesterol and vitamin D synthesis. DHCR24 is involved in a remarkable diversity of cellular functions (e.g., oxidative stress, neuroprotection, cell survival), and is implicated in many diseases including cardiovascular disease, hepatitis C, certain cancers, and neurodegenerative diseases) [Luu 2015]; physiological function (the enzyme has neuroprotective and cholesterol-synthesizing activities. DHCR24 overexpression confers neuroprotection against apoptosis caused by amyloid beta deposition) [Lu 2014a]; malfunction (2-152a MAb-mediated binding of a cytotoxic agent (a saponin-conjugated secondary antibody) to surface DHCR24 leads to significant cytotoxicity. HCV replication can be suppressed by inhibiting DHCR24 with an enzymatic inhibitor) [Saito 2015]; physiological function (surface DHCR24 on hepatocellular carcinoma cells can function as a carrier for internalization, e.g. of hepatitis C virus, HCV. DHCR24-mediated cholesterol biosynthesis plays a crucial role in the HCV life cycle. Antibody 2-152a MAb-mediated binding of 2ndAb-Sap to surface DHCR24 on hepatocellular carcinoma cells predicted to lead to internalization of 2ndAb-Sap and subsequent cell death) [Saito 2015]; physiological function (3beta-hydroxysteroid-DELTA24 reductase (DHCR24) is an endoplasmic reticulum-localized multifunctional enzyme that possesses anti-apoptotic and cholesterol-synthesizing activities. Overexpression of DHCR24 protects neuronal cells from tunicamycin-induced apoptosis. DHCR24 may function as a neuroprotective protein under endoplasmic reticulum stress. Overexpression of DHCR24 inhibits apoptotic cell signaling and reduces or delays activation of endoplasnic reticlum stress-related cell signaling during unfolded protein response in mouse embryonic fibroblast N2A cells, overview. Elevated cholesterol levels may contribute to the neuroprotective function of DHCR24) [Lu 2014b]; malfunction (loss of DHCR24 results in severe developmental and growth defects. Missense mutations in DHCR24, which result in diminished protein activity, can lead to a rare autosomal recessive disorder, desmosterolosis. The single nucleotide polymorphism, rs600491 (T allele) is significantly correlating with Alzheimer's disease risk in men. Four single nucleotide polymorphisms in the DHCR24 promoter correlate with hepatitis C virus (HCV) induced hepatocellular carcinoma and cirrhosis. The enzyme can be involved in Alzheimer's disease and is downregulated in affected regions of Alzheimer's disease (AD) brains, Overexpressing DHCR24 in cell culture protects cells from apoptosis, through inhibiting caspase-3 and amyloid beta toxicity. DHCR24 is implicated in the anti-inflammatory effects of HDL and resulting cardiovascular disease. Altered expression of a subset of androgen receptor-related genes, such as DHCR24, is observed in prostate cancer, overexpression of DHCR24 is a hallmark of prostate cancer, with high levels observed in low-grade prostate cancer, which diminish as the cancer progresses to a higher grade) [Zerenturk 2013]
Function in Homo sapiens: metabolism (DHCR24 catalyzes the ultimate step in the Bloch pathway of cholesterol synthesis) [Zerenturk 2013]; physiological function (as well as playing an essential role in the regulation of cholesterol synthesis, DHCR24 is important in other cellular processes, such as signaling, the formation of lipid rafts, mediating cell stress responses, and regulating steroidogenesis, in steroidogenesis and bile acid synthesis, cell survival, and chlolesterol homeostasis and membranes. DHCR24 is modulating oxidative stress. DHCR24 or seladin-1 plays an important role in stress signaling and apoptosis: up-regulated in response to cell stress (oxidative- and amyloid b-toxicity) promoting cell survival by inhibiting caspase-3 activation, and deactivated by caspase cleavage during apoptosis. The enzyme is regulated by the following transcription factors/proteins: sterol regulatory element binding protein 2, nuclear factor Y (via methylation), specificity protein 1, estrogen receptor, androgen receptor, thyroid hormone receptor, constitutive androstane receptor, and pregnane X receptor) [Zerenturk 2013]; malfunction (the blockade of the enzyme activity impairs adhesion, migration and proliferation of vascular smooth muscle cells) [Kohlhaas 2021]
Expression in Homo sapiens: up-regulated (hepatitis C virus induces the DHCR24 overexpression in human hepatocytes) [Nishimura 2009]; expression of DHCR24 is mediated by two sterol regulatory elements (SREs) in the promoter of the gene, assisted by two nearby NF-Y binding sites [Zerenturk 2012b]; up-regulated (activation of constitutive androstane receptor (CAR) in cultured human hepatocytes increases mRNA levels of mouse Dhcr24 and human DHCR24. A CAR-responsive element is identified in the promoter of human DHCR24) [Yoshinari 2012]; DHCR24 is transcriptionally regulated by sterols via the sterol-regulatory element-binding protein-2 transcription factor [Luu 2014]; up-regulated (DHCR24 is overexpressed in hepatitis C virus-related hepatocellular carcinoma specifically induced by hepatitis C virus) [Saito 2015]; down-regulated (histone acetylation also regulates DHCR24 expression, with a reduction in DHCR24 transcription correlating with recruitment of acetylated histones H3 and H4 to its promoter) [Zerenturk 2013]; the enzyme is regulated by the following transcription factors/proteins: sterol regulatory element binding protein 2, nuclear factor Y (via methylation), specificity protein 1, estrogen receptor, androgen receptor, thyroid hormone receptor, constitutive androstane receptor, and pregnane X receptor. Transcriptional regulation of DHCR24, detailed overview [Zerenturk 2013]; up-regulated (the sterol-regulated region is extremely GC rich and lies within a CpG island, a region of DNA with a high G and C content and a high frequency of CpG dinucleotides, which is conserved in mammals. In addition to containing a specificity protein 1 (Sp1) site required for augmentation of DHCR24 in HCV infection, this region is also important in epigenetic regulation of DHCR24. Methylation of this region decreases DHCR24 expression, with pronounced methylation occurring in cell types with low DHCR24 levels. Sex steroids, such as estrogens and androgens, are positive regulators of DHCR24, increasing gene expression via activation of their respective nuclear receptors, estrogen receptor and androgen receptor, overview. Adrenocorticotropic hormone (ACTH) stimulates the enzyme expression in adrenal gland) [Zerenturk 2013]; down-regulated (vascular endothelial cells have the capacity to instruct vascular smooth muscle cells to shut down the expression of the enzyme thereby limiting their cholesterol biosynthesis) [Kohlhaas 2021]
Localisation in Homo sapiens: microsome [Filipovic 1987]; membrane (bound) [Fernandez 2002]; membrane (DHCR24 possesses a putative transmembrane segment) [Pedretti 2008]; cytoplasm (a predicted transmembrane (TM) domain-deleted DHCR24 mutation is localized to the cytoplasm) [Lu 2012]; endoplasmic reticulum [Lu 2012, Lu 2014a, Lu 2014b, Zerenturk 2013]; endoplasmic reticulum membrane (DHCR24 associates strongly with the endoplasmic reticulum beyond predicted membrane domains. The majority of the enzyme is associated with the endoplasmic reticulum membrane. The predicted membrane topology of DHCR24 consists of N-terminal transmembrane domains. The putative transmembrane domain is not essential for DHCR24 membrane association) [Zerenturk 2014]; enzyme DHCR24 is not predicted to associate with the membrane via post-translational modifications. The enzyme sequence contains a secretory signal peptide and an extremely hydrophobic N-terminus, hydrophobicity profile overview [Zerenturk 2014]; membrane [Wu 2013]; cell surface (hepatocellular carcinoma cells, hepatoblastoma cell line, and cervical adenocarcinoma-derived cell line) [Saito 2015]; endoplasmic reticulum membrane (primarily, a putative transmembrane domain exists in the N-terminus of DHCR24) [Saito 2015]; no DHCR24 expression on the surface of the normal human hepatocyte lines NKNT and TTNT [Saito 2015]; Golgi apparatus [Zerenturk 2013]; membrane (DHCR24 membrane association) [Zerenturk 2013]; smaller variants of DHCR24 (about 40 kDa) produced by caspase cleavage during apoptosis are cytoplasmic [Zerenturk 2013]
Source tissue in Homo sapiens: fibroblast (fibroblast from skin) [Filipovic 1987]; Hep-G2 cell [Filipovic 1987, Nishimura 2009, Zerenturk 2012a, Saito 2015]; Hep-G2 cell (hepatoma cell line HepG2) [Filipovic 1987]; skin fibroblast (human skin fibroblast) [Filipovic 1987]; Caco-2 cell (intestinal mucosa cells) [Fernandez 2002]; HL-60 cell (promyelocytic cells) [Fernandez 2002]; HL-60 cell [Giera 2008, Mueller 2017]; SH-SY5Y cell [Kuehnle 2008]; Huh-7 cell [Nishimura 2009, Saito 2015]; RzM6-LC cell (a human hepatoblastoma-derived cell line) [Nishimura 2009]; neuronal cell line (BE(2)C cell line) [Zerenturk 2012a]; hepatocyte [Yoshinari 2012]; coronary artery endothelial cell [Wu 2013]; endothelium [Wu 2013]; HeLa cell [Luu 2014, Luu 2015, Saito 2015]; brain [Lu 2014a, Lu 2014b, Zerenturk 2013]; colon [Lu 2014a]; heart [Lu 2014a]; liver [Lu 2014a, Zerenturk 2013]; lung [Lu 2014a, Zerenturk 2013]; HEP-3B cell [Saito 2015]; hepatocellular carcinoma cell (DHCR24 is specifically expressed on the surface of HCC cell lines) [Saito 2015]; not in glial cells [Lu 2014b]; neuron [Lu 2014b]; adrenal gland [Zerenturk 2013]; medulla oblongata [Zerenturk 2013]; DHCR24 is expressed in all cells/tissues that synthesize cholesterol, with the highest expression in cholesterogenic (brain and liver) and steroidogenic tissues (endocrine glands like adrenal, testes, and ovaries) [Zerenturk 2013]; nervous system [Zerenturk 2013]; ovary [Zerenturk 2013]; prostate [Zerenturk 2013]; spinal cord [Zerenturk 2013]; spleen [Zerenturk 2013]; HUASMC cell [Kohlhaas 2021]; vascular smooth muscle cell [Kohlhaas 2021]
Post-translational modification in Homo sapiens: enzyme possesses a potential N-terminal secretory signal [Waterham 2001]; phosphoprotein (protein kinase C (PKC) activates DHCR24 activity through reversible phosphorylation. PKC inhibitors, BIM and Ro-318220, reduce cholesterol levels and accumulate desmosterol within 4 h, indicating decreased DHCR24 activity. Phosphorylation at T110 modulates DHCR24 activity) [Luu 2014]; DHCR24 is also regulated post-translationally, overview [Zerenturk 2013]
Variants in Homo sapiens: E191K (natural mutant, 20% residual enzyme activity) [Waterham 2001]; K306N (natural mutant, 50% residual enzyme activity) [Waterham 2001]; DNA and amino acid sequence determination and analysis of natural desmosterolysis mutant gene containing mutations e.g. Y471S, N294T, K306N, and E191K on either 2 alleles, differing between different patients, phenotypes, overview [Waterham 2001]; N294T (natural mutant, 14.4% residual enzyme activity) [Waterham 2001]; N294T/K306N (natural mutant, 0.8% residual enzyme activity) [Waterham 2001]; N294T/K306N (mutant shows diminished activity) [Kuehnle 2008]; E191K (decreased activity) [Pedretti 2008]; K306N (decreased activity) [Pedretti 2008]; N294T (decreased activity) [Pedretti 2008]; Y471S (decreased activity) [Pedretti 2008]; silencing of DHCR24 and HCV by siRNA [Nishimura 2009]; mutant is constructed bearing a deleted transmembrane (TM) domain. This mutant is localized to the cytoplasm [Lu 2012]; construction of a truncated DHCR24, DELTA23 DHCR24, lacking the secretory signal peptide [Zerenturk 2014]; vascular HO-1 and DHCR24 are knocked down by loading HO-1 and DHCR24 siRNA into the space between the collar and carotid artery at the time of collar implantation. Preincubation of human coronary artery endothelial cells with (A-I)rHDL before activation with tumor necrosis factor-alpha increases DHCR24 and HO-1 mRNA levels and inhibits cytokine-induced vascular cell adhesion molecule-1 and intercellular adhesion molecule-1 expression. (A-I)rHDL-mediated induction of HO-1 is reduced in human coronary artery endothelial cells transfected with DHCR24 siRNA. Transfection of human coronary artery endothelial cells with HO-1 siRNA and tin-protoporphyrin-IX treatment does not inhibit the (A-I)rHDL-mediated increase in DHCR24 expression. Inhibition of phosphatidylinositol 3-kinase/Akt reduces the (A-I)rHDL-mediated increase in HO-1, but not DHCR24 expression. The activation of phosphatidylinositol 3-kinase/Akt by (A-I)rHDL is decreased in human coronary artery endothelial cells that are transfected with DHCR24 siRNA [Wu 2013]; T110A (site-directed mutagenesis, mutation and inactivation of the phosphorylation site results in 60% loss of activity compared to wild-type) [Luu 2014]; T110E (site-directed mutagenesis, DHCR24 activity of the phosphomimetic T110E mutant is similar to wild-type activity) [Luu 2014]; Y299F (site-directed mutagenesis, compared with wild-type DHCR24, the mutant Y299F stable cells contain reduced DHCR24 mRNA expression while having comparable DHCR24 protein levels, the mutant enzyme activity is reduced by 40% compared to the wild-type) [Luu 2014]

References:
[Filipovic 1987] Filipovic, I.; Buddecke, E. Calmodulin antagonists suppress cholesterol synthesis by inhibiting sterol DELTA24 reductase (1987), Lipids, 22, 261-265.
[Waterham 2001] Waterham, H.R.; Koster, J.; Romeijn, G.J.; Hennekam, R.C.M.; Vreken, P.; Andersson, H.C.; FitzPatrick, D.R.; Kelley, R.I.; Wanders, R.J.A. Mutations in the 3beta-hydroxysterol DELTA24-reductase gene cause desmosterolosis, an autosomal recessive disorder of cholesterol biosynthesis (2001), Am. J. Hum. Genet., 69, 685-694.
[Fernandez 2002] Fernandez, C.; Suarez, Y.; Ferruelo, A.J.; Gomez-Coronado, D.; Lasuncion, M.A. Inhibition of cholesterol biosynthesis by DELTA22-unsaturated phytosterols via competitive inhibition of sterol DELTA24-reductase in mammalian cells (2002), Biochem. J., 366, 109-119.
[Giera 2008] Giera, M.; Renard, D.; Ploessl, F.; Bracher, F. Lathosterol side chain amides—a new class of human lathosterol oxidase inhibitors (2008), Steroids, 73, 299-308.
[Kuehnle 2008] Kuehnle, K.; Crameri, A.; Kaelin, R.E.; Luciani, P.; Benvenuti, S.; Peri, A.; Ratti, F.; Rodolfo, M.; Kulic, L.; Heppner, F.L.; Nitsch, R.M.; Mohajeri, M.H. Prosurvival effect of DHCR24/seladin-1 in acute and chronic responses to oxidative stress (2008), Mol. Cell. Biol., 28, 539-550.
[Pedretti 2008] Pedretti, A.; Bocci, E.; Maggi, R.; Vistoli, G. Homology modelling of human DHCR24 (seladin-1) and analysis of its binding properties through molecular docking and dynamics simulations (2008), Steroids, 73, 708-719.
[Nishimura 2009] Nishimura, T.; Kohara, M.; Izumi, K.; Kasama, Y.; Hirata, Y.; Huang, Y.; Shuda, M.; Mukaidani, C.; Takano, T.; Tokunaga, Y.; Nuriya, H.; Satoh, M.; Saito, M.; Kai, C.; Tsukiyama-Kohara, K. Hepatitis C virus impairs p53 via persistent overexpression of 3beta-hydroxysterol DELTA24-reductase (2009), J. Biol. Chem., 284, 36442-36452.
[Zerenturk 2012a] Zerenturk, E.J.; Kristiana, I.; Gill, S.; Brown, A.J. The endogenous regulator 24(S),25-epoxycholesterol inhibits cholesterol synthesis at DHCR24 (Seladin-1) (2012), Biochim. Biophys. Acta, 1821, 1269-1277.
[Zerenturk 2012b] Zerenturk, E.J.; Sharpe, L.J.; Brown, A.J. Sterols regulate 3beta-hydroxysterol DELTA24-reductase (DHCR24) via dual sterol regulatory elements: cooperative induction of key enzymes in lipid synthesis by Sterol Regulatory Element Binding Proteins (2012), Biochim. Biophys. Acta, 1821, 1350-1360.
[Lu 2012] Lu, X.; Li, Y.; Liu, J.; Cao, X.; Wang, X.; Wang, D.; Seo, H.; Gao, B. The membrane topological analysis of 3beta-hydroxysteroid-DELTA24 reductase (DHCR24) on endoplasmic reticulum (2012), J. Mol. Endocrinol., 48, 1-9.
[Yoshinari 2012] Yoshinari, K.; Ohno, H.; Benoki, S.; Yamazoe, Y. Constitutive androstane receptor transactivates the hepatic expression of mouse Dhcr24 and human DHCR24 encoding a cholesterogenic enzyme 24-dehydrocholesterol reductase (2012), Toxicol. Lett., 208, 185-191.
[Zerenturk 2014] Zerenturk, E.J.; Sharpe, L.J.; Brown, A.J. DHCR24 associates strongly with the endoplasmic reticulum beyond predicted membrane domains implications for the activities of this multi-functional enzyme (2014), Biosci. Rep., 34, e00098 .
[Wu 2013] Wu, B.; Chen, K.; Shrestha, S.; Ong, K.; Barter, P.; Rye, K. High-density lipoproteins inhibit vascular endothelial inflammation by increasing 3beta-hydroxysteroid-DELTA24 reductase expression and inducing heme oxygenase-1 (2013), Circ. Res., 112, 278-288 .
[Luu 2014] Luu, W.; Zerenturk, E.J.; Kristiana, I.; Bucknall, M.P.; Sharpe, L.J.; Brown, A.J. Signaling regulates activity of DHCR24, the final enzyme in cholesterol synthesis (2014), J. Lipid Res., 55, 410-420 .
[Luu 2015] Luu, W.; Hart-Smith, G.; Sharpe, L.J.; Brown, A.J. The terminal enzymes of cholesterol synthesis, DHCR24 and DHCR7, interact physically and functionally (2015), J. Lipid Res., 56, 888-897 .
[Lu 2014a] Lu, X.; Jia, D.; Zhao, C.; Wang, W.; Liu, T.; Chen, S.; Quan, X.; Sun, D.; Gao, B. Recombinant adenovirus-mediated overexpression of 3beta-hydroxysteroid-DELTA24 reductase (2014), Neural Regen. Res., 9, 504-512 .
[Saito 2015] Saito, M.; Takano, T.; Nishimura, T.; Kohara, M.; Tsukiyama-Kohara, K. 3beta-hydroxysterol DELTA24-reductase on the surface of hepatitis C virus-related hepatocellular carcinoma cells can be a target for molecular targeting therapy (2015), PLoS ONE, 10, e0124197 .
[Lu 2014b] Lu, X.; Li, Y.; Wang, W.; Chen, S.; Liu, T.; Jia, D.; Quan, X.; Sun, D.; Chang, A.K.; Gao, B. 3 beta-hydroxysteroid-DELTA 24 reductase (DHCR24) protects neuronal cells from apoptotic cell death induced by endoplasmic reticulum (ER) stress (2014), PLoS ONE, 9, e86753 .
[Zerenturk 2013] Zerenturk, E.J.; Sharpe, L.J.; Ikonen, E.; Brown, A.J. Desmosterol and DHCR24 unexpected new directions for a terminal step in cholesterol synthesis (2013), Prog. Lipid Res., 52, 666-680 .
[Kohlhaas 2021] Kohlhaas, J.; Jaeger, M.; Lust, L.; De La Torre, C.; Hecker, M.; Korff, T. Endothelial cells control vascular smooth muscle cell cholesterol levels by regulating 24-dehydrocholesterol reductase expression (2021), Exp. Cell Res., 399, 112446 .
[Mueller 2017] Mueller, C.; Hemmers, S.; Bartl, N.; Plodek, A.; Koerner, A.; Mirakaj, V.; Giera, M.; Bracher, F. New chemotype of selective and potent inhibitors of human delta 24-dehydrocholesterol reductase (2017), Eur. J. Med. Chem., 140, 305-320 .